D-myo-inositol-5-phosphate metabolism

Source: MetaCyc pathway diagram

Processes:
1. a 1-phosphatidyl-1D-myo-inositol 4,5-bisphosphate + H2O => a 1-phosphatidyl-1D-myo-inositol 5-phosphate + phosphate
   catalysed by: type II phosphatidylinositol 4,5-bisphosphate 4-phosphatase [late endosome membrane]; type I phosphatidylinositol 4,5-bisphosphate 4-phosphatase [late endosome membrane]; IpgD
2. H2O + 1-phosphatidyl-1D-myo-inositol 3,5-bisphosphate => phosphate + a 1-phosphatidyl-1D-myo-inositol 5-phosphate
   catalysed by: MTMR14; myotubularin-related protein 3 (needs or is activated by a 1-phosphatidyl-1D-myo-inositol 5-phosphate)
3. ATP + a 1-phosphatidyl-1D-myo-inositol 5-phosphate => a 1-phosphatidyl-1D-myo-inositol 4,5-bisphosphate + H+ + ADP
   catalysed by: PIP4K [membrane] (inhibited by heparin [membrane])
4. a 1-phosphatidyl-1D-myo-inositol 4,5-bisphosphate + H2O => Ins(1,4,5)P3 + H+ + a 1,2-diacyl-sn-glycerol
   catalysed by: AtPLC1; AtPLC2; phospholipase Cγ2 (needs or is activated by Ca2+); phosphatidylinositol 4,5-bisphosphate lipase C [multifunctional] [plasma membrane] (needs or is activated by Mg2+ [plasma membrane], Ca2+ [plasma membrane]) (inhibited by Mn2+ [plasma membrane]); phospholipase C ε1; phospholipase Cβ2 (needs or is activated by Ca2+); phospholipase Cδ1 (needs or is activated by Ca2+)

Identifier: PWY-6367
